EC 4.2.1.113: o-succinylbenzoate synthase (BRENDA) (part 2 of 2)
Reaction: (1R,6R)-6-hydroxy-2-succinylcyclohexa-2,4-diene-1-carboxylate = 2-succinylbenzoate + H2O

Pulaganti, M.; Banaganapalli, B.; Mulakayala, C.; Chitta, S.; Anuradha, C. Molecular modeling and docking studies of O-succinylbenzoate synthase of M. tuberculosis - a potential target for antituberculosis drug design (2014), Appl. Biochem. Biotechnol., 172, 1407-1432 .
Organisms: Mycobacterium tuberculosis, Mycobacterium tuberculosis ATCC 25618 / H37Rv
Protein: menC (P9WJP3) [Mycobacterium tuberculosis, Mycobacterium tuberculosis ATCC 25618 / H37Rv]
Natural substrates and products: (1R,6R)-6-hydroxy-2-succinylcyclohexa-2,4-diene-1-carboxylate -> 2-succinylbenzoate + H2O [Mycobacterium tuberculosis, Mycobacterium tuberculosis ATCC 25618 / H37Rv]
Substrates and products: (1R,6R)-6-hydroxy-2-succinylcyclohexa-2,4-diene-1-carboxylate -> 2-succinylbenzoate + H2O (the enzyme converts 2-succinyl-6-hydroxy-2,4-cyclohexadiene-1-carboxylate (SHCHC) to 4-(2'-carboxyphenyl)-4-oxobutyrate via an elimination of water. The reaction likely proceeds by a mechanism similar to those employed by other members of the enolase superfamily with initial abstraction of the R-proton of the carboxylic acid and stabilization of the resulting enolic intermediate) [Mycobacterium tuberculosis, Mycobacterium tuberculosis ATCC 25618 / H37Rv]
Inhibitors (-): ligand docking interactions analysis, potential of 2-succinyl-6-hydroxy-2,4-cyclohexadiene-1-carboxylate substrate (SHCHC) derivatives as competitive enzyme inhibitors, overview [Mycobacterium tuberculosis]
Function: metabolism (O-succinylbenzoate synthase plays a major role in the shikimate pathway) [Mycobacterium tuberculosis]; molecular modeling and docking study of O-succinylbenzoate synthase of Mycobacterium tuberculosis, overview. A three-dimensional structure model of Mtb-OSBS is built using structure coordinates of Thermobifida fusca. Residues Lys108, Asn140, Asp138, Lys110, Glu189, Ser236, Asp188, Arg27, Tyr52, and Ser237 are highly conserved and may play a vital role as active residues [Mycobacterium tuberculosis]; physiological function (O-succinylbenzoate synthase is an important enzyme in the biosynthesis of menaquinone, ubiquinone, and terpenoid quinone in Mycobacterium tuberculosis) [Mycobacterium tuberculosis]
Application: drug development (the enzyme is one of the major potential drug targets for Mycobacterium tuberculosis) [Mycobacterium tuberculosis]
Names used: Mtb-OSBS [Mycobacterium tuberculosis]; OSBS [Mycobacterium tuberculosis]

Odokonyero, D.; McMillan, A.W.; Ramagopal, U.A.; Toro, R.; Truong, D.P.; Zhu, M.; Lopez, M.S.; Somiari, B.; Herman, M.; Aziz, A.; Bonanno, J.B.; Hull, K.G.; Burley, S.K.; Romo, D.; Almo, S.C.; Glasner, M.E. Comparison of Alicyclobacillus acidocaldarius o-succinylbenzoate synthase to its promiscuous N-succinylamino acid racemase/o-succinylbenzoate synthase relatives (2018), Biochemistry, 57, 3676-3689 .
Organisms: Alicyclobacillus acidocaldarius subsp. acidocaldarius, Alicyclobacillus acidocaldarius subsp. acidocaldarius ATCC 27009 / DSM 446 / JCM 5260 / NBRC 15652 / NCIMB 11725 / NRRL B-14509 / 104-1A
Protein: Aaci_0404 (C8WS29) (i.e. Bacillus acidocaldarius) [Alicyclobacillus acidocaldarius subsp. acidocaldarius, Alicyclobacillus acidocaldarius subsp. acidocaldarius ATCC 27009 / DSM 446 / JCM 5260 / NBRC 15652 / NCIMB 11725 / NRRL B-14509 / 104-1A]
Natural substrates and products: (1R,6R)-6-hydroxy-2-succinylcyclohexa-2,4-diene-1-carboxylate -> 2-succinylbenzoate + H2O [Alicyclobacillus acidocaldarius subsp. acidocaldarius, Alicyclobacillus acidocaldarius subsp. acidocaldarius ATCC 27009 / DSM 446 / JCM 5260 / NBRC 15652 / NCIMB 11725 / NRRL B-14509 / 104-1A]
Inhibitors (-): N-succinylphenylglycine (competitive inhibition, molecular modeling showing that AaOSBS binds N-succinylphenylglycine with moderate affinity in a site that overlaps its normal substrate) [Alicyclobacillus acidocaldarius subsp. acidocaldarius]
Function: evolution (the evolution of catalytically promiscuous enzymes like those from the N-succinylamino acid racemase/o-succinylbenzoate synthase (NSAR/OSBS) subfamily can reveal mechanisms by which new functions evolve. Additional sites influence the evolution of NSAR reaction specificity in the NSAR/OSBS subfamily) [Alicyclobacillus acidocaldarius subsp. acidocaldarius]; competitive inhibition and molecular modeling show that AaOSBS binds N-succinylphenylglycine with moderate affinity in a site that overlaps its normal substrate [Alicyclobacillus acidocaldarius subsp. acidocaldarius]
Variants: Y299I (naturally occuring mutation, identified by molecular modeling and sequence conservation within the NSAR/OSBS subfamily, the mutation increases NSAR activity from without affecting OSBS activity. The mutation does not appear to affect binding affinity but instead affects kcat, by reorienting the substrate or modifying conformational changes to allow both catalytic lysines to access the proton that is moved during the reaction) [Alicyclobacillus acidocaldarius subsp. acidocaldarius]; Y299I/M18F (site-directed mutagenesis, while the Y299I mutation increases NSAR activity, the second mutation M18F obliterates this gain of activity, epistatic interference by M18F) [Alicyclobacillus acidocaldarius subsp. acidocaldarius]
Names used: AaOSBS [Alicyclobacillus acidocaldarius subsp. acidocaldarius]; menC [Alicyclobacillus acidocaldarius subsp. acidocaldarius]; OSBS [Alicyclobacillus acidocaldarius subsp. acidocaldarius]

Sanchez-Tarin, M.; Swiderek, K.; Roca, M.; Tunon, I. Enzyme promiscuity in enolase superfamily. Theoretical study of o-succinylbenzoate synthase using QM/MM methods (2015), J. Phys. Chem. B, 119, 1899-1911 .
Organisms: Amycolatopsis sp.
Protein: Aaar (Q44244)
Natural substrates and products: (1R,6R)-6-hydroxy-2-succinylcyclohexa-2,4-diene-1-carboxylate -> 2-succinylbenzoate + H2O
Substrates and products: the enzyme catalyzes not only the dehydration of (1R,6R)-6-hydroxy-2-succinylcyclohexa-2,4-diene-1-carboxylate but also catalyzes racemization of different acylamino acids, with N-succinyl-R-phenylglycine being the best substrate, molecular mechanisms for both reactions exploring the potential energy surface, and molecular dynamics simulations to obtain the free energy profiles and the averaged interaction energies of enzymatic residues with the reacting system, overview
Function: enzyme promiscuity in enolase superfamily is analyzed by using quantum mechanics/molecular mechanics (QM/MM) methods, using both density functional theory and semiempirical Hamiltonians. Presence of flexible loops in the active site and the selection of structural modifications in the substrate seem to be key elements to promote the promiscuity of this enzyme, role played by the different residues in each of the two possible reactions, overview
Names used: menC; OSBS